Manda2019 - Acute hepatitis B virus infection model within the host incorporating immune cells and cytokine response (BioModels MODEL1911280002)

Organism: Homo sapiens
Publication: doi:10.1007/s12064-019-00305-2
Annotated as: NCIT:C20464, NCIT:C12588, NCIT:C14215

This is a within-host hepatitis B viral mathematical model for hepatitis B in the acute phase of infection. The model incorporates hepatocytes, hepatitis B virus, immune system cells and cytokine dynamics using a system of ordinary differential equations.
Publication: Acute hepatitis B virus infection model within the host incorporating immune cells and cytokine responses | Manda, E.C., Chirove, F. | Theory in Biosciences , 10/ 2019 , DOI: 10.1007/s12064-019-00305-2 | University of KwaZulu-Natal, Pietermaritzburg, South Africa | We formulate and analyze a within-host hepatitis B viral mathematical model for hepatitis B in the acute phase of infection. The model incorporates hepatocytes, hepatitis B virus, immune system cells and cytokine dynamics using a system of ordinary differential equations. We use the model to demonstrate the trends of the hepatitis B infection qualitatively without the effects of immune cells and cytokines. Using these trends, we tested the effects of incorporating the immune cells only and immune cells with cytokine responses at low and high inhibitions on the hepatitis B virus infection. Our results showed that it is impossible to have the immune cells work independently from cytokines when there is an acute hepatitis B virus infection. Therefore, our results suggest that incorporating immune cells and cytokine dynamics in the acute hepatitis B virus infection stage delays infection in the hepatocytes and excluding such dynamics speeds up infection during this phase. Results from this study are useful in developing strategies for control of hepatocellular carcinoma which is caused by hepatitis B virus infection.

Compartments: compartment (size 1)

Species
- H: initial 9.6e+06
- I_H: initial 0
- T_c: initial 1000
- T_1: initial 1000
- T_2: initial 1000
- I_gamma: initial 2.638
- I_2: initial 0.5
- I_12: initial 0.001
- I_4: initial 0.0006
- I_10: initial 0.012
- H_B: initial 0.33

Reactions
1. Hepatocyte_Growth: (nothing) => H
   rate = compartment * Function_for_Hepatocyte_Growth(r, H, K)
2. Hepatocyte_Infection: H => I_H
   modifier: H_B (raises the rate)
   rate = compartment * Function_for_Hepatocyte_Infection(beta, H, H_B)
3. Infected_Hepatocytes_Death: I_H => (nothing)
   modifiers: T_c (raises the rate), I_gamma (raises the rate), I_10 (lowers the rate)
   rate = compartment * Function_for_Infected_Hepatocytes_Death(I_H, mu, delta, alpha_c, T_c, I_gamma, c_gamma, c, I_10)
4. HBV_Budding: (nothing) => H_B
   modifier: I_H (raises the rate)
   rate = compartment * Function_for_HBV_Budding(delta, N, I_H)
5. HBV_Decay: H_B => (nothing)
   rate = compartment * mu_v * H_B
6. CTL_Activation: (nothing) => T_c
   modifier: I_2 (raises the rate)
   rate = compartment * Function_for_CTL_Activation(gamma_c, T_8_0, I_2, c_I2)
7. CTL_Death: T_c => (nothing)
   rate = compartment * mu_c * T_c
8. Th1_Activation: (nothing) => T_1
   modifiers: H_B (raises the rate), I_12 (raises the rate), I_10 (raises the rate)
   rate = compartment * Function_for_Th_Activation(alpha_1, T_4_0, H_B, I_12, c_12, I_10, c_gamma, c, I_10)
9. Th1_Death: T_1 => (nothing)
   rate = compartment * mu_1 * T_1
10. Th2_Activation: (nothing) => T_2
   modifiers: H_B (raises the rate), I_4 (raises the rate)
   rate = compartment * Function_for_Th2_Activation(alpha_2, T_4_0, H_B, I_4, c_4)
11. Th2_Death: T_2 => (nothing)
   rate = compartment * mu_2 * T_2
12. IFN_gamma_Production_Th1: (nothing) => I_gamma
   modifier: T_1 (raises the rate)
   rate = compartment * Function_for_IFN_gamma_Production_Th1(K_gamma1, T_1, c_1)
13. IFN_gamma_Production_CTL: (nothing) => I_gamma
   modifier: T_c (raises the rate)
   rate = compartment * Function_for_IFN_gamma_Production_CTL(K_gammac, T_c, c_c)
14. IFN_gamma_Decay: I_gamma => (nothing)
   rate = compartment * mu_gamma * I_gamma
15. IL-2_Production_Th1: (nothing) => I_2
   modifier: T_1 (raises the rate)
   rate = compartment * Function_for_IL_2_Production_Th1(K_2, T_1, c_1)
16. IL-2_Decay: I_2 => (nothing)
   rate = compartment * mu_I2 * I_2
17. IL-12_Production_Th1: (nothing) => I_12
   modifier: T_1
   rate = compartment * Function_for_IL_12_Production_Th1(K_12, T_1, c_1)
18. IL-12_Decay: I_12 => (nothing)
   rate = compartment * mu_12 * I_12
19. IL-4_Production_Th2: (nothing) => I_4
   modifier: T_2 (raises the rate)
   rate = compartment * Function_for_IL_4_Production_Th2(K_4, T_2, c_2)
20. IL-4_Decay: I_4 => (nothing)
   rate = compartment * mu_4 * I_4
21. IL-10_Production_Th2: (nothing) => I_10
   modifier: T_2 (raises the rate)
   rate = compartment * Function_for_IL_10_Production_Th2(K_10, T_2, c_2)
22. IL-10_Decay: I_10 => (nothing)
   rate = compartment * mu_10 * I_10

Rules and equations
- H_B_e7 = H_B / 10000000
- I_H_e4 = I_H / 10000
- H_e6 = H / 1000000

Functions
- Function_for_Hepatocyte_Growth(r, H, K) = r * H * (1 - H / K)
- Function_for_Hepatocyte_Infection(beta, H, H_B) = beta * H * H_B
- Function_for_Infected_Hepatocytes_Death(I_H, mu, delta, a_c, T_c, I_gamma, c_gamma, c, I_10) = I_H * (mu + delta + a_c * T_c * I_gamma / (I_gamma + c_gamma) * c / (I_10 + c))
- Function_for_IL_4_Production_Th2(K_4, T_2, c_2) = K_4 * T_2 / (T_2 + c_2)
- Function_for_Th2_Activation(alpha_2, T_4_0, H_B, I_4, c_4) = alpha_2 * T_4_0 * H_B * I_4 / (I_4 + c_4)
- Function_for_IL_2_Production_Th1(K_2, T_1, c_1) = K_2 * T_1 / (T_1 + c_1)
- Function_for_IFN_gamma_Production_Th1(K_gamma1, T_1, c_1) = K_gamma1 * T_1 / (T_1 + c_1)
- Function_for_HBV_Budding(delta, N, I_H) = delta * N * I_H
- Function_for_IL_12_Production_Th1(K_12, T_1, c_1) = K_12 * T_1 / (T_1 * c_1)
- Function_for_CTL_Activation(gamma_c, T_8_0, I_2, c_I2) = gamma_c * T_8_0 * I_2 / (I_2 + c_I2)
- Function_for_Th_Activation(alpha_1, T_4_0, H_B, I_12, c_12, I_gamma, c_gamma, c, I_10) = alpha_1 * T_4_0 * H_B * I_12 / (I_12 + c_12) * I_gamma / (I_gamma + c_gamma) * c / (c + I_10)
- Function_for_IFN_gamma_Production_CTL(K_gammac, T_c, c_c) = K_gammac * T_c / (T_c + c_c)
- Function_for_IL_10_Production_Th2(K_10, T_2, c_2) = K_10 * T_2 / (T_2 + c_2)

Parameters
r = 0.00145; K = 9.6e+06; beta = 9.9e-10; mu = 0.4; mu_v = 0.83; delta = 0.3043; alpha_c = 0.001; N = 500; T_4_0 = 1000; c = 10; c_gamma = 6; c_4 = 5
c_I2 = 100; c_c = 150; c_1 = 200; c_2 = 300; c_12 = 150; T_8_0 = 1000; K_gamma1 = 5; K_gammac = 4; K_2 = 40; K_4 = 20; K_10 = 40; K_12 = 50
mu_c = 0.5; mu_I2 = 10; mu_1 = 0.5; mu_2 = 0.5; mu_4 = 10; mu_10 = 5; mu_12 = 1.188; mu_gamma = 2.16; gamma_c = 0.1; alpha_1 = 0.4; alpha_2 = 0.6; H_tot = 9.6e+06